Pathway figure: Lipoxygenase pathway of AA
Paper: Roles of Eicosanoids in Prostate Cancer. Kasem Nithipatikom, et al. Future Lipidol. ;3(4):453-467. PMC3928987, Figure 3
Automatic matches of the figure's words to Homo sapiens gene names (unchecked): NR4A3, ALOX5, ALOX15

Caption: Lipoxygenase pathway of AA. LOX metabolizes AA to their corresponding isomeric hydroperoxyeicosatetraenoic acids (HPETEs). 5-HPETE is reduced by peroxidase to 5-HETE, then, 5-HETE is converted to 5-oxo-eicosatetraenoic acid (5-oxo-ETE). 5-HETE and 5-ox-ETE are tumorigenic. Role of 8-HETE in prostate cancer is not known while 12-HETE is tumorigenic. 15-LOX-1 metabolizes the major substrate, linoleic acid (LA) to 13-hydroxyoctadecadienoic acid (13-HODE) (inset). 15-LOX-1 is tumorigenic. 15-LOX-2 metabolizes AA to 15-HETE, which is antitumorigenic in prostate cancer.
